Reaction: 1,5-anhydro-D-fructose = ascopyrone M + H2O
Mass and charge balanced.

The same reaction in each source database:
- KEGG: 1,5-Anhydro-D-fructose <=> 1,5-Anhydro-4-deoxy-D-glycero-hex-3-en-2-ulose + H2O
- MetaCyc: 1,5-anhydro-D-fructose => ascopyrone M + H2O
- Rhea: 1,5-anhydro-D-fructose = ascopyrone M + H2O

Names: 1,5-anhydro-D-fructose hydro-lyase (ascopyrone-M-forming); aldos-2-ulose dehydratase; 1,5-anhydro-D-fructose dehydratase
EC numbers: 4.2.1.110 (aldos-2-ulose dehydratase); 4.2.1.111 (1,5-anhydro-D-fructose dehydratase)
Source identifiers: KEGG R09694, MetaCyc 4.2.1.111-RXN, Rhea 15725
MetaNetX MNXR197250
